# RNA-binding protein 48
KEGG ortholog K24824
Symbol: RBM48

Functional classification
KEGG Orthology (KO) > Brite Hierarchies > Protein families: genetic information processing > Spliceosome
Spliceosome > Other splicing related proteins > Minor spliceosome components > Minor spliceosome associated proteins

Genes in model organisms
Homo sapiens (human): RBM48
Mus musculus (house mouse): Rbm48
Drosophila melanogaster (fruit fly): CG34231
Arabidopsis thaliana (thale cress): AT2G27790
Rattus norvegicus (rat): Rbm48
Danio rerio (zebrafish): rbm48
Oryza sativa japonica (Japanese rice): 4328008

References
Bai R et al. Structure of the activated human minor spliceosome. Science eabg0879 (2021) doi:10.1126/science.abg0879
Bai F et al. RNA Binding Motif Protein 48 Is Required for U12 Splicing and Maize Endosperm Differentiation. Plant Cell 31:715-733 (2019) doi:10.1105/tpc.18.00754
